Argicyclamide A, Argicyclamide B, Argicyclamide C biosynthetic gene cluster from Microcystis aeruginosa  NIES-88 (MIBiG BGC0002952)

Organism: Microcystis aeruginosa  NIES-88 (NCBI taxon 449441)
Biosynthetic class: ribosomal, RiPP (RiPP type Cyanobactin; The peptidases KgpA and KgpG were encoded in remote genetic loci; peptidases BCU14275.1, BCU14279.1)
Locus: AP024565.1, positions 2280171-2282026. Evidence linking the locus to the compound: Heterologous expression [doi:10.1021/jacs.1c05732]; Gene expression correlated with compound production [doi:10.1021/jacs.1c05732]; Correlation of genomic and metabolomic data [doi:10.1021/jacs.1c05732]
Annotation: completeness complete, quality low, entry retired (validation failed).

Compounds
Argicyclamide A: class Macrocyclic; moieties Bis-Arg-prenylation; SMILES O=C(N[C@@H](C(C)C)C(N[C@@H](CC1=CC=CC=C1)C(N[C@@H]([C@@H](C)CC)C(N[C@@H](C(C)C)C(N[C@@H](CC(C)C)C(N2[C@H]3CCC2)=O)=O)=O)=O)=O)[C@H](CCCN/C(NC/C=C(C)/C)=N/C/C=C(C)/C)NC([C@@H]4CCCN4C3=O)=O; structure evidence: NMR [doi:10.1021/jacs.1c05732]; Chemical derivatisation [doi:10.1021/jacs.1c05732]
Argicyclamide B: class Macrocyclic; moieties Mono-Arg-prenylation; SMILES O=C(N[C@@H](C(C)C)C(N[C@@H](CC1=CC=CC=C1)C(N[C@@H]([C@@H](C)CC)C(N[C@@H](C(C)C)C(N[C@@H](CC(C)C)C(N2[C@H]3CCC2)=O)=O)=O)=O)=O)[C@H](CCCNC(NC/C=C(C)/C)=N)NC([C@@H]4CCCN4C3=O)=O; structure evidence: NMR [doi:10.1021/jacs.1c05732]; Chemical derivatisation [doi:10.1021/jacs.1c05732]
Argicyclamide C: class Macrocyclic; SMILES O=C(N[C@@H](C(C)C)C(N[C@@H](CC1=CC=CC=C1)C(N[C@@H]([C@@H](C)CC)C(N[C@@H](C(C)C)C(N[C@@H](CC(C)C)C(N2[C@H]3CCC2)=O)=O)=O)=O)=O)[C@H](CCCNC(N)=N)NC([C@@H]4CCCN4C3=O)=O; structure evidence: NMR [doi:10.1021/jacs.1c05732]; Chemical derivatisation [doi:10.1021/jacs.1c05732]

hypothetical entry

Annotated genes
BCU14275.1: protease
BCU14279.1: protease

Enzyme order: AgcE -> KgpA -> KgpG -> AgcF => Argicyclamide A (O=C(N[C@@H](C(C)C)C(N[C@@H](CC1=CC=CC=C1)C(N[C@@H]([C@@H](C)CC)C(N[C@@H](C(C)C)C(N[C@@H](CC(C)C)C(N2[C@H]3CCC2)=O)=O)=O)=O)=O)[C@H](CCCN/C(NC/C=C(C)/C)=N/C/C=C(C)/C)NC([C@@H]4CCCN4C3=O)=O) (makes a precursor) [doi:10.1038/s41557-020-0519-z, doi:10.1021/jacs.1c05732]
Enzyme order: AgcE -> KgpA -> KgpG -> AgcF => Argicyclamide B (O=C(N[C@@H](C(C)C)C(N[C@@H](CC1=CC=CC=C1)C(N[C@@H]([C@@H](C)CC)C(N[C@@H](C(C)C)C(N[C@@H](CC(C)C)C(N2[C@H]3CCC2)=O)=O)=O)=O)=O)[C@H](CCCNC(NC/C=C(C)/C)=N)NC([C@@H]4CCCN4C3=O)=O) (makes a precursor) [doi:10.1021/jacs.1c05732]
Enzyme order: AgcE -> KgpA -> KgpG => Argicyclamide C (O=C(N[C@@H](C(C)C)C(N[C@@H](CC1=CC=CC=C1)C(N[C@@H]([C@@H](C)CC)C(N[C@@H](C(C)C)C(N[C@@H](CC(C)C)C(N2[C@H]3CCC2)=O)=O)=O)=O)=O)[C@H](CCCNC(N)=N)NC([C@@H]4CCCN4C3=O)=O) (makes a precursor) [doi:10.1021/jacs.1c05732]

References: doi:10.1021/jacs.1c05732, doi:10.1038/s41557-020-0519-z